Ortholog: chloride channel 1, skeletal muscle
KEGG ortholog K05010
Symbol: CLCN1

## Diseases
  H00705
  Myotonia congenita
  H01780
  Non-dystrophic myotonia

## Functional classification
  Ion channels > Chloride channels > CLCN chloride channel

## Genes in model organisms
  Homo sapiens (human): CLCN1
  Rattus norvegicus (rat): Clcn1

## References
  Koch MC et al. The skeletal muscle chloride channel in dominant and recessive human myotonia. Science 257:797-800 (1992) PMID:1379744
